A mathematical model

Component parameters
  values: k_rel_TPI = 1, k_rel_GAPDH = 1, SUMAXP = 4.1 mM
Component extracellular
  values: CO2 = 1 mM, ETOH = 50 mM, SUCC = 0.1 mM, GLY = 0.15 mM, GLCo = 50 mM
Component cytoplasm
  values: cytoplasm = 1 liter, P = 5 mM, G6P = 1.39 mM, F6P = 0.28 mM, F16P = 0.1 mM, NADH = 0.39 mM, NAD = 1.2 mM, BPG = 0.1 mM, P3G = 0.1 mM, P2G = 0.1 mM, PEP = 0.1 mM, PYR = 3.36 mM, ACE = 0.04 mM, X = 0.1 mM, GA3P = 0.05 mM, DHAP = 1 mM, D6PGluconoLactone = 0.1 mM, D6PGluconate = 0.1 mM, NADP = 0.4 mM, NADPH = 1.6 mM, Ribulose5P = 0.1 mM, Ribose5P = 0.1 mM, Xyl5P = 0.1 mM, Seduhept7P = 0.1 mM, Erythrose4P = 0 mM, GLCi = 0.087 mM, F26BP = 0.02 mM
  d(P)/dtime = (vPGK - (vGLK + vPFK) + vPYK - vATP) / cytoplasm
  d(G6P)/dtime = (vGLK - vPGI - vG6PDH) / cytoplasm
  d(F6P)/dtime = (vPGI - vPFK + vTransald + vTransk2) / cytoplasm
  d(F16P)/dtime = (vPFK - vALD) / cytoplasm
  d(NADH)/dtime = (vGAPDH - vG3PDH + 3 * vSUC - vADH) / cytoplasm
  d(NAD)/dtime = (vG3PDH - vGAPDH - 3 * vSUC + vADH) / cytoplasm
  d(BPG)/dtime = (vGAPDH - vPGK) / cytoplasm
  d(P3G)/dtime = (vPGK - vPGM) / cytoplasm
  d(P2G)/dtime = (vPGM - vENO) / cytoplasm
  d(PEP)/dtime = (vENO - vPYK) / cytoplasm
  d(PYR)/dtime = (vPYK - vPDC) / cytoplasm
  d(ACE)/dtime = (vPDC - 2 * vSUC - vADH) / cytoplasm
  d(GA3P)/dtime = (vALD - vGAPDH - vTPI + vTransk1 - vTransald + vTransk2) / cytoplasm
  d(DHAP)/dtime = (vALD - vG3PDH + vTPI) / cytoplasm
  d(D6PGluconoLactone)/dtime = (vG6PDH - v6PGL) / cytoplasm
  d(D6PGluconate)/dtime = (v6PGL - vGluDH) / cytoplasm
  d(NADP)/dtime = (vNADPH - (vG6PDH + vGluDH)) / cytoplasm
  d(NADPH)/dtime = (vG6PDH + vGluDH - vNADPH) / cytoplasm
  d(Ribulose5P)/dtime = (vGluDH - vPPI - vR5PI) / cytoplasm
  d(Ribose5P)/dtime = (vPPI - vTransk1) / cytoplasm
  d(Xyl5P)/dtime = (vR5PI - vTransk1 - vTransk2) / cytoplasm
  d(Seduhept7P)/dtime = (vTransk1 - vTransald) / cytoplasm
  d(Erythrose4P)/dtime = (vTransald - vTransk2) / cytoplasm
  d(GLCi)/dtime = (vGLT - vGLK) / cytoplasm
Component rules
  ratio_NADPH_NADP = NADPH / NADP
Component vGLK
  values: VmGLK = 226.452 mM per min, KeqAK = 0.45, KeqGLK = 3800, KmGLKATP = 0.15 mM, KmGLKGLCi = 0.08 mM, KmGLKG6P = 30 mM, KmGLKADP = 0.23 mM
  vGLK = cytoplasm * VmGLK * ((-G6P) * (SUMAXP - sqrt(SUMAXP^2 - 2 * SUMAXP * P + 8 * KeqAK * SUMAXP * P + P^2 - 4 * KeqAK * P^2)) / ((1 - 4 * KeqAK) * KeqGLK) + GLCi * (-SUMAXP + P - 4 * KeqAK * P + sqrt(SUMAXP^2 - 2 * SUMAXP * P + 8 * KeqAK * SUMAXP * P + P^2 - 4 * KeqAK * P^2)) / (2 - 8 * KeqAK)) / (KmGLKATP * KmGLKGLCi * (1 + G6P / KmGLKG6P + GLCi / KmGLKGLCi) * (1 + (SUMAXP - sqrt(SUMAXP^2 - 2 * SUMAXP * P + 8 * KeqAK * SUMAXP * P + P^2 - 4 * KeqAK * P^2)) / ((1 - 4 * KeqAK) * KmGLKADP) + (-SUMAXP + P - 4 * KeqAK * P + sqrt(SUMAXP^2 - 2 * SUMAXP * P + 8 * KeqAK * SUMAXP * P + P^2 - 4 * KeqAK * P^2)) / ((2 - 8 * KeqAK) * KmGLKATP)))
Component vPGI
  values: VmPGI = 339.677 mM per min, KmPGIG6P = 1.4 mM, KeqPGI = 0.314, KmPGIF6P = 0.3 mM
  vPGI = cytoplasm * VmPGI / KmPGIG6P * (G6P - F6P / KeqPGI) / (1 + G6P / KmPGIG6P + F6P / KmPGIF6P)
Component vPFK
  values: gR = 5.12, VmPFK = 182.903 mM per min, KeqAK = 0.45, KmPFKF6P = 0.1 mM, KmPFKATP = 0.71 mM, L0 = 0.66, CPFKF26BP = 0.0174, KPFKF26BP = 0.000682 mM, CPFKF16BP = 0.397, KPFKF16BP = 0.111 mM, CPFKAMP = 0.0845, KPFKAMP = 0.0995 mM, CiPFKATP = 100, KiPFKATP = 0.65 mM, CPFKATP = 3
  numerator1 = cytoplasm * gR * VmPFK * F6P * (-SUMAXP + P - 4 * KeqAK * P + sqrt(SUMAXP^2 - 2 * SUMAXP * P + 8 * KeqAK * SUMAXP * P + P^2 - 4 * KeqAK * P^2))
  numerator2 = 1 + F6P / KmPFKF6P + (-SUMAXP + P - 4 * KeqAK * P + sqrt(SUMAXP^2 - 2 * SUMAXP * P + 8 * KeqAK * SUMAXP * P + P^2 - 4 * KeqAK * P^2)) / ((2 - 8 * KeqAK) * KmPFKATP) + gR * F6P * (-SUMAXP + P - 4 * KeqAK * P + sqrt(SUMAXP^2 - 2 * SUMAXP * P + 8 * KeqAK * SUMAXP * P + P^2 - 4 * KeqAK * P^2)) / ((2 - 8 * KeqAK) * KmPFKATP * KmPFKF6P)
  denominator = (2 - 8 * KeqAK) * KmPFKATP * KmPFKF6P * (L0 * denom1 * denom2 / denom3 + (1 + F6P / KmPFKF6P + (-SUMAXP + P - 4 * KeqAK * P + sqrt(SUMAXP^2 - 2 * SUMAXP * P + 8 * KeqAK * SUMAXP * P + P^2 - 4 * KeqAK * P^2)) / ((2 - 8 * KeqAK) * KmPFKATP) + gR * F6P * (-SUMAXP + P - 4 * KeqAK * P + sqrt(SUMAXP^2 - 2 * SUMAXP * P + 8 * KeqAK * SUMAXP * P + P^2 - 4 * KeqAK * P^2)) / ((2 - 8 * KeqAK) * KmPFKATP * KmPFKF6P))^2)
  denom1 = (1 + CPFKF26BP * F26BP / KPFKF26BP + CPFKF16BP * F16P / KPFKF16BP)^2 * (1 + 2 * CPFKAMP * KeqAK * (SUMAXP - sqrt(SUMAXP^2 - 2 * SUMAXP * P + 8 * KeqAK * SUMAXP * P + P^2 - 4 * KeqAK * P^2))^2 / ((-1 + 4 * KeqAK) * KPFKAMP * (SUMAXP - P + 4 * KeqAK * P - sqrt(SUMAXP^2 - 2 * SUMAXP * P + 8 * KeqAK * SUMAXP * P + P^2 - 4 * KeqAK * P^2))))^2
  denom2 = (1 + CiPFKATP * (-SUMAXP + P - 4 * KeqAK * P + sqrt(SUMAXP^2 - 2 * SUMAXP * P + 8 * KeqAK * SUMAXP * P + P^2 - 4 * KeqAK * P^2)) / ((2 - 8 * KeqAK) * KiPFKATP))^2 * (1 + CPFKATP * (-SUMAXP + P - 4 * KeqAK * P + sqrt(SUMAXP^2 - 2 * SUMAXP * P + 8 * KeqAK * SUMAXP * P + P^2 - 4 * KeqAK * P^2)) / ((2 - 8 * KeqAK) * KmPFKATP))^2
  denom3 = (1 + F26BP / KPFKF26BP + F16P / KPFKF16BP)^2 * (1 + 2 * KeqAK * (SUMAXP - sqrt(SUMAXP^2 - 2 * SUMAXP * P + 8 * KeqAK * SUMAXP * P + P^2 - 4 * KeqAK * P^2))^2 / ((-1 + 4 * KeqAK) * KPFKAMP * (SUMAXP - P + 4 * KeqAK * P - sqrt(SUMAXP^2 - 2 * SUMAXP * P + 8 * KeqAK * SUMAXP * P + P^2 - 4 * KeqAK * P^2))))^2 * (1 + (-SUMAXP + P - 4 * KeqAK * P + sqrt(SUMAXP^2 - 2 * SUMAXP * P + 8 * KeqAK * SUMAXP * P + P^2 - 4 * KeqAK * P^2)) / ((2 - 8 * KeqAK) * KiPFKATP))^2
  vPFK = numerator1 * numerator2 / denominator
Component vALD
  values: VmALD = 322.258 mM per min, KeqTPI = 0.045, KeqALD = 0.069 mM, KmALDF16P = 0.3 mM, KmALDDHAP = 2.4 mM, KmALDGAP = 2 mM, KmALDGAPi = 10 mM
  vALD = cytoplasm * VmALD * F16P / KmALDF16P * (1 - DHAP * GA3P / (F16P * KeqALD)) / (1 + F16P / KmALDF16P + DHAP / KmALDDHAP + GA3P / KmALDGAP + F16P * GA3P / (KmALDF16P * KmALDGAPi) + DHAP * GA3P / (KmALDDHAP * KmALDGAP))
Component vG3PDH
  values: VmG3PDH = 70.15 mM per min, KeqG3PDH = 4300, KeqTPI = 0.045, KmG3PDHDHAP = 0.4 mM, KmG3PDHNADH = 0.023 mM, KmG3PDHNAD = 0.93 mM, KmG3PDHGLY = 1 mM
  vG3PDH = cytoplasm * VmG3PDH * ((-GLY) * NAD / KeqG3PDH + NADH * DHAP / (1 + KeqTPI)) / (KmG3PDHDHAP * KmG3PDHNADH * (1 + NAD / KmG3PDHNAD + NADH / KmG3PDHNADH) * (1 + GLY / KmG3PDHGLY + DHAP / ((1 + KeqTPI) * KmG3PDHDHAP)))
Component vGAPDH
  values: VmGAPDHr = 6549.68 mM per min, KmGAPDHBPG = 0.0098 mM, KmGAPDHNADH = 0.06 mM, KeqTPI = 0.045, VmGAPDHf = 1184.52 mM per min, KmGAPDHGAP = 0.21 mM, KmGAPDHNAD = 0.09 mM, KeqGAPDH = 0.005
  vGAPDH = cytoplasm * k_rel_GAPDH * VmGAPDHf * GA3P * NAD / (KmGAPDHGAP * KmGAPDHNAD) * (1 - BPG * NADH / (GA3P * NAD * KeqGAPDH)) / ((1 + GA3P / KmGAPDHGAP + BPG / KmGAPDHBPG) * (1 + NAD / KmGAPDHNAD + NADH / KmGAPDHNADH))
Component vPGK
  values: VmPGK = 1306.45 mM per min, KeqPGK = 3200, KeqAK = 0.45, KmPGKATP = 0.3 mM, KmPGKP3G = 0.53 mM, KmPGKADP = 0.2 mM, KmPGKBPG = 0.003 mM
  vPGK = 1 * cytoplasm * VmPGK * (KeqPGK * BPG * (SUMAXP - sqrt(SUMAXP^2 - 2 * SUMAXP * P + 8 * KeqAK * SUMAXP * P + P^2 - 4 * KeqAK * P^2)) / (1 - 4 * KeqAK) - (-SUMAXP + P - 4 * KeqAK * P + sqrt(SUMAXP^2 - 2 * SUMAXP * P + 8 * KeqAK * SUMAXP * P + P^2 - 4 * KeqAK * P^2)) * P3G / (2 - 8 * KeqAK)) / (KmPGKATP * KmPGKP3G * (1 + (SUMAXP - sqrt(SUMAXP^2 - 2 * SUMAXP * P + 8 * KeqAK * SUMAXP * P + P^2 - 4 * KeqAK * P^2)) / ((1 - 4 * KeqAK) * KmPGKADP) + (-SUMAXP + P - 4 * KeqAK * P + sqrt(SUMAXP^2 - 2 * SUMAXP * P + 8 * KeqAK * SUMAXP * P + P^2 - 4 * KeqAK * P^2)) / ((2 - 8 * KeqAK) * KmPGKATP)) * (1 + BPG / KmPGKBPG + P3G / KmPGKP3G))
Component vPGM
  values: VmPGM = 2525.81 mM per min, KmPGMP3G = 1.2 mM, KeqPGM = 0.19, KmPGMP2G = 0.08 mM
  vPGM = cytoplasm * VmPGM / KmPGMP3G * (P3G - P2G / KeqPGM) / (1 + P3G / KmPGMP3G + P2G / KmPGMP2G)
Component vENO
  values: VmENO = 365.806 mM per min, KmENOP2G = 0.04 mM, KeqENO = 6.7, KmENOPEP = 0.5 mM
  vENO = cytoplasm * VmENO / KmENOP2G * (P2G - PEP / KeqENO) / (1 + P2G / KmENOP2G + PEP / KmENOPEP)
Component vPYK
  values: VmPYK = 1088.71 mM per min, KmPYKPEP = 0.14 mM, KmPYKADP = 0.53 mM, KeqAK = 0.45, KeqPYK = 6500, KmPYKPYR = 21 mM, KmPYKATP = 1.5 mM
  vPYK = cytoplasm * VmPYK / (KmPYKPEP * KmPYKADP) * (PEP * (SUMAXP - sqrt(P^2 - 4 * KeqAK * P^2 - 2 * P * SUMAXP + 8 * KeqAK * P * SUMAXP + SUMAXP^2)) / (1 - 4 * KeqAK) - PYR * (P - 4 * KeqAK * P - SUMAXP + sqrt(P^2 - 4 * KeqAK * P^2 - 2 * P * SUMAXP + 8 * KeqAK * P * SUMAXP + SUMAXP^2)) / (2 - 8 * KeqAK) / KeqPYK) / ((1 + PEP / KmPYKPEP + PYR / KmPYKPYR) * (1 + (P - 4 * KeqAK * P - SUMAXP + sqrt(P^2 - 4 * KeqAK * P^2 - 2 * P * SUMAXP + 8 * KeqAK * P * SUMAXP + SUMAXP^2)) / (2 - 8 * KeqAK) / KmPYKATP + (SUMAXP - sqrt(P^2 - 4 * KeqAK * P^2 - 2 * P * SUMAXP + 8 * KeqAK * P * SUMAXP + SUMAXP^2)) / (1 - 4 * KeqAK) / KmPYKADP))
Component vPDC
  values: VmPDC = 174.194 mM per min, nPDC = 1.9, KmPDCPYR = 4.33 mM
  vPDC = cytoplasm * VmPDC * PYR^nPDC / KmPDCPYR^nPDC / (1 + PYR^nPDC / KmPDCPYR^nPDC)
Component vSUC
  values: KSUCC = 21.4 per min
  vSUC = cytoplasm * KSUCC * ACE
Component vADH
  values: VmADH = 810 mM per min, KiADHNAD = 0.92 mM, KmADHETOH = 17 mM, KeqADH = 6.9e-05, KmADHNAD = 0.17 mM, KmADHNADH = 0.11 mM, KiADHNADH = 0.031 mM, KmADHACE = 1.11 mM, KiADHACE = 1.1 mM, KiADHETOH = 90 mM
  vADH = cytoplasm * (-VmADH) / (KiADHNAD * KmADHETOH) * (NAD * ETOH - NADH * ACE / KeqADH) / (1 + NAD / KiADHNAD + KmADHNAD * ETOH / (KiADHNAD * KmADHETOH) + KmADHNADH * ACE / (KiADHNADH * KmADHACE) + NADH / KiADHNADH + NAD * ETOH / (KiADHNAD * KmADHETOH) + KmADHNADH * NAD * ACE / (KiADHNAD * KiADHNADH * KmADHACE) + KmADHNAD * ETOH * NADH / (KiADHNAD * KmADHETOH * KiADHNADH) + NADH * ACE / (KiADHNADH * KmADHACE) + NAD * ETOH * ACE / (KiADHNAD * KmADHETOH * KiADHACE) + ETOH * NADH * ACE / (KiADHETOH * KiADHNADH * KmADHACE))
Component vATP
  values: KATPASE = 39.5 per min, KeqAK = 0.45
  vATP = cytoplasm * KATPASE * (P - 4 * KeqAK * P - SUMAXP + sqrt(P^2 - 4 * KeqAK * P^2 - 2 * P * SUMAXP + 8 * KeqAK * P * SUMAXP + SUMAXP^2)) / (2 - 8 * KeqAK)
Component vTPI
  values: KmGA3P = 1.27 mM, KmDHAP = 1.23 mM, VmDHAP = 10900 mM per min, VmGA3P = 555 mM per min
  vTPI = cytoplasm * k_rel_TPI * (VmDHAP * GA3P / KmGA3P - VmGA3P * DHAP / KmDHAP) / (1 + GA3P / KmGA3P + DHAP / KmDHAP)
Component vG6PDH
  values: VmG6PDH = 4 mM per min, KmG6P = 0.04 mM, KmNADP = 0.02 mM, KiNADPH = 0.017 mM
  vG6PDH = cytoplasm * VmG6PDH * G6P * NADP / (KmG6P * KmNADP) / ((1 + G6P / KmG6P + NADPH / KiNADPH) * (1 + NADP / KmNADP))
Component v6PGL
  values: Vm6PGL = 4 mM per min, Km6PGL = 0.8 mM
  v6PGL = cytoplasm * Vm6PGL * D6PGluconoLactone / (Km6PGL + D6PGluconoLactone)
Component vGluDH
  values: VmGluDH = 4 mM per min, KmGluconate = 0.02 mM, KmNADP = 0.03 mM, KiNADPH = 0.03 mM
  vGluDH = cytoplasm * VmGluDH * D6PGluconate * NADP / (KmGluconate * KmNADP) / ((1 + D6PGluconate / KmGluconate + NADPH / KiNADPH) * (1 + NADP / KmNADP))
Component vPPI
  values: VmPPIf = 3458 mM per min, VmPPIr = 3458 mM per min, KmRibu5P = 1.6 mM, KmRibo5P = 1.6 mM
  vPPI = cytoplasm * (VmPPIf * Ribulose5P / KmRibu5P - VmPPIr * Ribose5P / KmRibo5P) / (1 + Ribulose5P / KmRibu5P + Ribose5P / KmRibo5P)
Component vTransk1
  values: VmTransk1f = 4 mM per min, VmTransk1r = 2 mM per min, KmRibose5P = 0.1 mM, KmXyl5P = 0.15 mM, KmGA3P = 0.1 mM, KmSeduhept = 0.15 mM
  vTransk1 = cytoplasm * (VmTransk1f * Ribose5P * Xyl5P / (KmRibose5P * KmXyl5P) - VmTransk1r * GA3P * Seduhept7P / (KmGA3P * KmSeduhept)) / ((1 + Ribose5P / KmRibose5P + GA3P / KmGA3P) * (1 + Xyl5P / KmXyl5P + Seduhept7P / KmSeduhept))
Component vR5PI
  values: VmR5PIf = 1039 mM per min, VmR5PIr = 1039 mM per min, KmRibu5P = 1.5 mM, KmXyl = 1.5 mM
  vR5PI = cytoplasm * (VmR5PIf * Ribulose5P / KmRibu5P - VmR5PIr * Xyl5P / KmXyl) / (1 + Ribulose5P / KmRibu5P + Xyl5P / KmXyl)
Component vTransald
  values: VmTransaldf = 55 mM per min, VmTransaldr = 10 mM per min, KmGA3P = 0.22 mM, KmSeduhept = 0.18 mM, KmF6P = 0.32 mM, KmEry4P = 0.018 mM
  vTransald = cytoplasm * (VmTransaldf * GA3P * Seduhept7P / (KmGA3P * KmSeduhept) - VmTransaldr * F6P * Erythrose4P / (KmF6P * KmEry4P)) / ((1 + GA3P / KmGA3P + F6P / KmF6P) * (1 + Seduhept7P / KmSeduhept + Erythrose4P / KmEry4P))
Component vTransk2
  values: VmTransk2f = 3.2 mM per min, VmTransk2r = 43 mM per min, KmXyl5P = 0.16 mM, KmEry4P = 0.09 mM, KmF6P = 1.1 mM, KmGA3P = 2.1 mM
  vTransk2 = cytoplasm * (VmTransk2f * Erythrose4P * Xyl5P / (KmEry4P * KmXyl5P) - VmTransk2r * F6P * GA3P / (KmF6P * KmGA3P)) / ((1 + Xyl5P / KmXyl5P + GA3P / KmGA3P) * (1 + Erythrose4P / KmEry4P + F6P / KmF6P))
Component vNADPH
  values: kNADPH = 2 per min
  vNADPH = cytoplasm * kNADPH * NADPH
Component vGLT
  values: VmGLT = 97.264 mM per min, KeqGLT = 1, KmGLTGLCo = 1.1918 mM, KmGLTGLCi = 1.1918 mM
  vGLT = cytoplasm * VmGLT * (GLCo - GLCi / KeqGLT) / (KmGLTGLCo * (1 + GLCo / KmGLTGLCo + GLCi / KmGLTGLCi + 0.91 * GLCo * GLCi / (KmGLTGLCi * KmGLTGLCo)))

This is Dynamic rerouting of the carbohydrate flux is key to counteracting oxidative stress (CellML model, repository ModelEngineering/ExplorerSB).

Publication: PMID 18154684

This CellML model runs in COR and OpenCell and the units are consistent throughout. It reproduces the published results and was converted from SBML with the help of Lukas Endler.
ABSTRACT: BACKGROUND: Eukaryotic cells have evolved various response mechanisms to counteract the deleterious consequences of oxidative stress. Among these processes, metabolic alterations seem to play an important role. RESULTS: We recently discovered that yeast cells with reduced activity of the key glycolytic enzyme triosephosphate isomerase exhibit an increased resistance to the thiol-oxidizing reagent diamide. Here we show that this phenotype is conserved in Caenorhabditis elegans and that the underlying mechanism is based on a redirection of the metabolic flux from glycolysis to the pentose phosphate pathway, altering the redox equilibrium of the cytoplasmic NADP(H) pool. Remarkably, another key glycolytic enzyme, glyceraldehyde-3-phosphate dehydrogenase (GAPDH), is known to be inactivated in response to various oxidant treatments, and we show that this provokes a similar redirection of the metabolic flux. CONCLUSION: The naturally occurring inactivation of GAPDH functions as a metabolic switch for rerouting the carbohydrate flux to counteract oxidative stress. As a consequence, altering the homoeostasis of cytoplasmic metabolites is a fundamental mechanism for balancing the redox state of eukaryotic cells under stress conditions.
The original paper reference is cited below:
Dynamic rerouting of the carbohydrate flux is key to counteracting oxidative stress, Markus Ralser, Mirjam M Wamelink, Axel Kowald, Birgit Gerisch, Gino Heeren, Eduard A Struys, Edda Klipp, Cornelis Jakobs, Michael Breitenbach, Hans Lehrach and Sylvia Krobitsch, 2007, Journal of Biology, volume 6, 1-18. PubMed ID: 18154684